Curated chemical-gene interactions, Comparative Toxicogenomics Database
Organism: Oryctolagus cuniculus

Interactions in context:
- ACOX1 protein affects the activity of the compound (PMID 16153789)

Compound: nithiazine (MeSH C000613150)
